Organism: Acinetobacter baumannii (strain ATCC 17978 / DSM 105126 / CIP 53.77 / LMG 1025 / NCDC KC755 / 5377)

Sub-pathway: (S)-tetrahydrodipicolinate from L-aspartate
Step 4 of 4: 4-hydroxy-tetrahydrodipicolinate reductase, gene dapB (A1S_3442), UniProt A3MA87, EC 1.17.1.8
  (S)-2,3,4,5-tetrahydrodipicolinate + NAD(+) + H2O = (2S,4S)-4-hydroxy-2,3,4,5-tetrahydrodipicolinate + NADH + H(+) [RHEA:35323]
  (S)-2,3,4,5-tetrahydrodipicolinate + NADP(+) + H2O = (2S,4S)-4-hydroxy-2,3,4,5-tetrahydrodipicolinate + NADPH + H(+) [RHEA:35331]
  Location: Cytoplasm
  Function: Catalyzes the conversion of 4-hydroxy-tetrahydrodipicolinate (HTPA) to tetrahydrodipicolinate.
  Evidence for the pathway: by sequence model

Sub-pathway: LL-2,6-diaminopimelate from (S)-tetrahydrodipicolinate (succinylase route)
Step 1 of 3: 2,3,4,5-tetrahydropyridine-2,6-dicarboxylate N-succinyltransferase, gene dapD (A1S_2539), UniProt A3M7R2, EC 2.3.1.117
  (S)-2,3,4,5-tetrahydrodipicolinate + succinyl-CoA + H2O = (S)-2-succinylamino-6-oxoheptanedioate + CoA [RHEA:17325]
  Location: Cytoplasm
  Evidence for the pathway: by sequence model
Step 3 of 3: Succinyl-diaminopimelate desuccinylase, gene dapE (A1S_2810), UniProt A3M8H2, EC 3.5.1.18
  N-succinyl-(2S,6S)-2,6-diaminopimelate + H2O = (2S,6S)-2,6-diaminopimelate + succinate [RHEA:22608]
  Cofactors: Zn(2+), Co(2+)
  Evidence for the pathway: by sequence model

Sub-pathway: DL-2,6-diaminopimelate from LL-2,6-diaminopimelate
Step 1 of 1: Diaminopimelate epimerase, gene dapF (A1S_2631), UniProt A3M804, EC 5.1.1.7
  (2S,6S)-2,6-diaminopimelate = meso-2,6-diaminopimelate [RHEA:15393]
  Location: Cytoplasm
  Function: Catalyzes the stereoinversion of LL-2,6-diaminopimelate (L,L-DAP) to meso-diaminopimelate (meso-DAP), a precursor of L-lysine and an essential component of the bacterial peptidoglycan.
  Evidence for the pathway: by sequence model

Pathway: L-lysine biosynthesis via DAP pathway (amino-acid biosynthesis) in Acinetobacter baumannii (strain ATCC 17978 / DSM 105126 / CIP 53.77 / LMG 1025 / NCDC KC755 / 5377).
